ACBD7 (Homo sapiens): relations recorded in Comparative Toxicogenomics Database
Pathway Commons computed the links between genes from records about chemicals. Many just mean that two genes share a chemical or a treatment in the cited papers.

ACBD7 has its expression controlled by FGF2 [PMID 37664457]; INS [PMID 28628672]; TGFB1 [PMID 30165855].
ACBD7 is affected by 17beta-estradiol [PMID 30165855]; 2,2',5,5'-tetrachlorobiphenyl [PMID 36804509]; 2-palmitoylglycerol [PMID 37199045]; 3-isobutyl-1-methyl-7H-xanthine [PMID 28628672]; Arsenic [PMID 25304211]; N(alpha)-methyl-L-tryptophan [PMID 31054353]; all-trans-retinoic acid [PMID 33167477]; bis(2-ethylhexyl) phthalate [PMID 31163220]; bisphenol A [PMID 28628672]; bisphenol F [PMID 28628672]; calcitriol [PMID 21592394]; dexamethasone [PMID 28628672]; dicrotophos [PMID 28302478]; indometacin [PMID 28628672]; leflunomide [PMID 28988120]; methylparaben [PMID 31745603]; nickel sulfate [PMID 22714537]; paracetamol [PMID 22230336, 29067470]; quercitrin [PMID 25193878]; silicon dioxide [PMID 23806026]; sodium arsenite [PMID 22714537, 29361514, 34032870]; sunitinib [PMID 31533062]; testosterone [PMID 21592394]; trichostatin A [PMID 28542535]; urethane [PMID 28818685].